PTGIS (Prostacyclin synthase, Q16647), Homo sapiens

Lipid metabolism enzyme curated in SwissLipids (SLP:000001097). Curated reactions: 3.

- Prostaglandin H2 => Prostaglandin I2 [RHEA:23581]
- 15(S)-HPETE => 15-oxo-(5Z,8Z,11Z,13E)-eicosatetraenoate + H2O [RHEA:48637]
- (15S)-hydroperoxy-(5Z,8Z,11Z,13E)-eicosatetraenoate + AH2 => (5Z,8Z,11Z,13E,15S)-hydroxyeicosatetraenoate + A + H2O [RHEA:48857]